Pathway figure: Reverse (reductive) TCA cycle
Paper: The evolution of photosynthesis…again?. Lynn J Rothschild. Philos Trans R Soc Lond B Biol Sci. 2008 Aug 27;363(1504):2787-2801. PMC2606773, F2

Caption: Reverse (reductive) TCA cycle. The rTCA cycle is a carbon dioxide fixation pathway found in autotrophic eubacteria and archaea. It is considered to be a primordial pathway for the production of starting organic molecules for the biosynthesis of sugars, lipids, amino acids, pyrimidines and pyrroles. The rTCA cycle is largely the oxidative, catabolic TCA cycle operating in reverse. Most of the enzymes of the TCA cycle work reversibly and could catalyse both directions. Only three steps are thought to be non-reversible, and thus determine the oxidative or reductive direction of the cycle: the conversion of citrate to oxaloacetate and acetyl-CoA; the conversion of fumarate to succinate; and the conversion of 2-ketoglutarate to isocitrate. The presence of such enzyme activities in autotrophically grown bacteria and archaea is considered indicative of the presence of the rTCA cycle in these organisms.
